Organism: Homo sapiens
Source: CollecTRI2
Regulator class: transcription cofactor
Content: signed links from curated resources and from text mining of abstracts (ExTRI2); counts in brackets are statements of an increase or a decrease

Activated targets (2):
- LPIN1 (lipin 1): ExTRI2; PMID 37776435
- PPARG (peroxisome proliferator activated receptor gamma): ExTRI2; PMID 22157014

Targets with no sign in the literature, given a positive sign by the database's default rules (1):
- PLPP1 (phospholipid phosphatase 1): ExTRI2; PMID 24634820

Regulator: LPIN3 (lipin 3)
